HBG1: innate immunity interactions
Curated in InnateDB. Organism: Homo sapiens.

APP interacts with HBG1 (physical association). protein array, PMID 21832049